MNXR113297: 9alpha-copalyl-diphosphate diphosphate-lyase [(12E)-9alpha-labda-8(17),12,14-triene-forming]

Reaction: diphosphate (MNXM11) + (12E)-9alpha-labda-8(17),12,14-triene (MNXM4898) = 9alpha-copalyl diphosphate (MNXM719)
Mass and charge balanced.
Compounds:
- diphosphate (MNXM11; chebi:33019), HO7P2, charge -3, SMILES [H]OP(=O)([O-])OP(=O)([O-])[O-]
- (12E)-9alpha-labda-8(17),12,14-triene (MNXM4898; chebi:63707), C20H32, charge 0, SMILES C=C/C(C)=C/C[C@@H]1C(=C)CC[C@H]2C(C)(C)CCC[C@]12C
- 9alpha-copalyl diphosphate (MNXM719; chebi:58622), C20H33O7P2, charge -3, SMILES C=C1CC[C@H]2C(C)(C)CCC[C@]2(C)[C@@H]1CC/C(C)=C/COP(=O)([O-])OP(=O)([O-])[O-]
EC numbers: 4.2.3.99 (labdatriene synthase)

The same reaction in each source database:
- KEGG R09899 (9alpha-copalyl-diphosphate diphosphate-lyase [(12E)-9alpha-labda-8(17),12,14-triene-forming]): 9alpha-Copalyl diphosphate <=> (12E)-9alpha-Labda-8(17),12,14-triene + Diphosphate
- MetaCyc RXN-12834: 9alpha-copalyl diphosphate => syn-labda-8(17),12E,14-triene + diphosphate
- Rhea 32151: 9alpha-copalyl diphosphate = (12E)-9alpha-labda-8(17),12,14-triene + diphosphate
- ModelSEED rxn16737 (9alpha-copalyl-diphosphate diphosphate-lyase [(12E)-9alpha-labda-8(17),12,14-triene-forming]; R09899; labdatriene synthase): syn-Copalyl diphosphate = PPi + H+ + (12E)-9alpha-Labda-8(17),12,14-triene
